Curated chemical-gene interactions, Comparative Toxicogenomics Database
Organism: Rattus norvegicus

Interactions in context:
- the compound binds to and affects the activity of [SCN2A protein binds to SCN1B protein] (PMID 9236205)

Compound: toxin II (Anemonia sulcata) (MeSH C028800)
